Text mining of the figure suggests these Homo sapiens genes: AIMP2, GANAB, TNF, IL1B, NFKB1, CRK, MAPK14, MAPK1, GRAP2, AHSA1, POLDIP2, MAPK11, MAPK12, MAPK13, EEF1B2P2, BHLHE22

Caption: Dual role of pro-inflammatory cytokines in regulating synaptic plasticity. The diagram on the left depicts the critical role of constitutively expressed TNF-α in regulation of homeostatic synaptic plasticity in the normal brain. Decreased neuronal activity and consequently reduced glutamate release from axons is sensed by glia, which triggers release of TNF-α. TNF-α activates neuronal TNF-α receptors type I (TNFR1) leading to activation of the phosphoinositide-3 kinase (PI3K) pathway and up-regulation of specific adhesion molecule-β3 integrin, which in turn triggers α-amino-3-hydroxy-5-methyl-4-isoxazolepropionic acid (AMPA) receptor insertion to the membrane and increases synaptic strength. The diagram on the right depicts the various signalling cascades initiated by high pathophysiological levels of pro-inflammatory cytokines in the brain by activated microglia, which might underlie at least some aspects of the pathophysiology of depression. (1) TNF-α and IL-1 trigger production of quinolinic acid and release of glutamate by microglia; (2) TNF-α and IL-1 inhibit glutamate removal by astrocytes, leading to excess extracellular glutamate and neurotoxicity; (3) TNF-α acts via TNFR1 to up-regulate membrane expression of Ca-permeable AMPA receptor subunits, thus leading to increased Ca2+ influx and neuronal death; (4) TNFR1 activation coupled to activation of p38 and NF-κB pathways inhibits the early and late phases of LTP. These effects of pathophysiological levels of pro-inflammatory cytokines on synaptic plasticity at both morphological and functional levels might underlie the cognitive disturbances and impairments of memory seen in patients with depression.
Paper: A potential role for pro-inflammatory cytokines in regulating synaptic plasticity in major depressive disorder. Rushaniya A. Khairova, et al. Int J Neuropsychopharmacol. ;12(4):561-578. PMC2771334, F1
Pathway figure: Dual role of pro-inflammatory cytokines in regulating synaptic plasticity
